Pathway figure: Redundancy in Ribonucleotide Excision Repair: Competition, Compensation, and Cooperation
Paper: Redundancy in Ribonucleotide Excision Repair: Competition, Compensation, and Cooperation. Alexandra Vaisman, et al. DNA Repair (Amst). ;29:74-82. PMC4426009, F1
Text mining of the figure suggests these Homo sapiens genes: BPIFA4P, ERVK-9, ERVK-11, ERVK-19, MANEA, MRC1

Caption: DNA replication catalyzed by an error-prone DNA polymerase might lead to occasional misinsertion of rNMPs along with erroneous bases (1). Type 2 RNase H recognizes a nucleotide with an extra 2'-OH group (2) and cleaves the phosphodiester bond at the RNA-DNA junction 5' to the rNMP (3). A DNA polymerase initiates strand-displacement DNA synthesis at the nick and the displaced single rNMP, or 5'-RNA-terminated DNA fragment is excised by the 5' nuclease activity either intrinsic to the polymerase or associated with a separate protein (4). When a DNA fragment in the vicinity of rNMP contains mispaired bases, its replacement by RER reduces the mutagenic consequences of DNA synthesis by an error-prone DNA polymerase. The DNA template left after completion of excision and re-synthesis steps contains a nick with 3'-hydroxyl and 5'-phosphate ends that is readily sealed by DNA ligase, thus completing the RER pathway (5). Mispaired bases outside the re-synthesis patch of RER can be replaced by the MMR. It has been proposed that in eukaryotes, a transient nick created during RER can serve as a signal that directs MMR to the mispaired base on the nascent strand.
